Data on one enzyme class from the literature (BRENDA) (part 4 of 4)

Oxidation stability:
- Mutants defective in phoP or in both mgtA and mgtB are hypersensitive to oxidative stress-dependent Fe(II)-mediated killing; Salmonella enterica [Chamnongpol 2002]

Crystal structure:
- both full-length enzyme and isolated cytoplasmic domain. Enzyme forms a funnel-shaped homopentamer with two transmembrane domains per monomer. An Mg2+ ion is bound between monomers at a conserved site in the cytoplasmic domain; Thermotoga maritima [Lunin 2006]
- crystal structure analysis from PDB ID BBJ2 at 3.9 A resolution for the whole enzyme, and at 1.8 A resolution for the soluble domain, overview; Thermotoga maritima [Maguire 2006b, Papp-Wallace 2007]
- crystal structure analysis, X-ray structure determination at 3.9 A resolution, PDB ID 2BBJ, overview; Thermotoga maritima [Maguire 2006a]
- enzyme forms a pentameric cone-shaped structure with regulatory metal binding sites in the N-terminal domain; Thermotoga maritima [Eshaghi 2006]
- free wild-type CorA, CorA1-351, and SeMet-AfCorA1-263, in complex with several different metal ions, 15 mg/ml purified CorA1-351 in 20 mM Tris pH 8.0, 100 mM NaCl, 1 mM TCEP, with or without 0.026% n-dodecyl-beta-D-maltoside, with precipitant vapor-diffusion over 20% PEG 400, 0.2 M CaCl2, 0.1 M HEPES, pH 7.0, 40 mg/ml native and SeMet-AfCorA1-263 from 1.3 M ammonium sulfate, 10 mM CoCl2, 0.1 M HEPES, pH 7.4, X-ray diffraction structure determination and analysis at 3.7 A resolution; Thermotoga maritima [Payandeh 2006b]
- periplasmic domain of recombinant enzyme; Archaeoglobus fulgidus [Payandeh 2006a]
- recombinant enzyme, purification omits the isolation and subsequent solubilization of the membrane fraction; Thermotoga maritima [Payandeh 2006a]
- selenomethionine-labeled full-length enzyme and soluble cytosolic domain in presence and absence of Mg2+, 10 mg/ml full-length protein with 0.1% dodecylmaltoside, by vapour diffusion over 32-34% 2-methyl-2,4-pentanediol, 40 mM magnesium acetate, and 100 mM MES, pH 6.0, cytosolic domain with bound Mg2+ by vapour diffusion over solutions containing 18-22% PEG 400, 0.2M MgCl2, and 0.1M HEPES, pH 7.4, or cytosolic domain in the absence of Mg2+ in 20% PEG 3350, 0.2 M ammonium acetate, and 0.5% octyl-beta-D-glucopyranoside, X-ray diffraction structure determination at 2.3-3.9 A resolution, multiple anomaleous dispersion method; Thermus thermophilus [Hattori 2007]
- single particle electron microscopy of recombinant periplasmic domain, enzyme is a pyramid-like homotetramer with a central cavity; Escherichia coli [Wang 2006]
- vapor diffusion method, high-resolution structure of the CorC TM domain in complex with Mg2+ ions; Thermus parvatiensis [Huang 2021]

Cloning:
- CorA; Salmonella enterica subsp. enterica serovar Typhimurium [Smith 1995]
- CorA, MgtA, and MgtB; Salmonella enterica subsp. enterica serovar Typhimurium [Snavely 1991b, Maguire 1992a, Maguire 1992b, Smith 1993b, Smith 1998d, Kucharski 2000]
- expressed in Escherichia coli C43(DE3) cells; Escherichia coli [Subramani 2016]
- expressed in Salmonella enterica EG13250 cells; Salmonella enterica [Cromie 2010]
- expression in Escherichia coli; Salmonella enterica subsp. enterica serovar Typhimurium [Snavely 1988, Snavely 1989]
- expression in Escherichia coli Rosetta (DE3) and in HEK293 cells; Thermus parvatiensis [Huang 2021]
- expression of HA-tagged wild-type and mutant enzymes in yeast; Saccharomyces cerevisiae [Schindl 2007]
- expression of His-tagged wild-type and mutant enzymes in Escherichia coli strain BL21, complementation of Salmonella typhimurium MM281, a strain devoid of all genomic Mg2+ transport systems; Thermotoga maritima [Payandeh 2008]
- expression of wild-type and mutant enzyme, the arginine rich motif of Mrs2p is not essential for the splicing of group II introns; Saccharomyces cerevisiae [Weghuber 2006]
- gene corA, DNA and amino acid asequence determination; Escherichia coli, Arabidopsis thaliana, Thermotoga maritima [Maguire 2006b]
- gene corA, DNA and amino acid sequence determination; Methanocaldococcus jannaschii [Maguire 2006b]
- gene mgtC is encoded in the pathogenicity island 3, SPI-3; Salmonella enterica [Retamal 2009]
- gene mgtE, expression in and functional complementation of a CorA Mg2+ transport mutant of Salmonella enterica serovar Thyphimurium; Cytobacillus firmus, Providencia stuartii [Maguire 2006b]
- gene mgtE, overexpression of N-terminally His-tagged full-length enzyme and cytosolic domain in Escherichia coli strain C41 (DE3); Thermus thermophilus [Hattori 2007]
- genes mgtA and mgtB, from complementation of the Mg2+ growth phenotype mutants MM7 and MM281, gene corA, DNA and amino acid sequence determination, the corA promoter does not respond to extracellular Mg2+ concentration, transcription factor PhoP is important in corA transcription regulation, overview; Salmonella enterica subsp. enterica serovar Typhimurium [Maguire 2006b]
- mgtA; Salmonella enterica subsp. enterica serovar Typhimurium [Tao 1995]
- mgtA and mgtCB; Salmonella enterica subsp. enterica serovar Typhimurium [Tao 1998, Smith 1998b]
- mgtB; Salmonella enterica subsp. enterica serovar Typhimurium [Snavely 1991a, Smith 1993a]
- mgtC; Salmonella enterica subsp. enterica serovar Typhimurium [Moncrief 1998]

Purification:
- native enzyme partially by mitochondria preparation; Homo sapiens [Piskacek 2009]
- native enzyme partially from hearts by mitochondria preparation; Rattus norvegicus [Mujkosova 2008]
- Ni-NTA column chromatography; Escherichia coli [Subramani 2016]
- periplasmic domain of recombinant enzyme; Archaeoglobus fulgidus [Payandeh 2006a]
- recombinant enzyme, purification omits the isolation and subsequent solubilization of the membrane fraction; Thermotoga maritima [Payandeh 2006a]
- recombinant HA-tagged wild-type and mutant enzymes in yeast, native enzyme partially by preparation of mitochondria; Saccharomyces cerevisiae [Schindl 2007]
- recombinant His-tagged wild-type and mutant enzymes from Escherichia coli strain BL21 by nickel affinity chromatography, cleavage of the His-tag, and gel filtration to homogeneity; Thermotoga maritima [Payandeh 2008]
- recombinant N-terminally His-tagged cytosolic domain by nickel affinity chromatography, tag cleavage by thrombin, anion exchange chromatography and gel filtration, recombinant N-terminally His-tagged full-length MgtE from Escherichia coli strain C41 (DE3) by nickel affinity chromatography and gel filtration; Thermus thermophilus [Hattori 2007]
- recombinant periplasmic domain, glutathione S-transferase fusion protein; Escherichia coli [Wang 2006]

Renaturation:
- reconstitution of the purified recombinant enzyme in phosphatidylcholine liposomes, overview; Thermotoga maritima [Payandeh 2008]

Application:
- biotechnology (Overexpression of enzyme in Escherichia coli results in formation of inclusion bodies. Co-expression of DnaK/DnaJ prevents inclusion bodies and leads to the integration of more enzyme into the membrane. Co-expression of GroEL/GroES, Ffh/4.5S-RNA or SecA are less effective); Escherichia coli [Chen 2003]
- medicine (Mg2+ transport); Salmonella enterica subsp. enterica serovar Typhimurium, Escherichia coli [Snavely 1988, Snavely 1989, Snavely 1991a, Snavely 1991b, Maguire 1992a, Maguire 1992b, Smith 1993a, Smith 1993b, Tao 1995, Smith 1995, Smith 1998a, Tao 1998, Smith 1998b, Smith 1998c, Smith 1998d, Kucharski 2000]
- synthesis (by overexpression of mgtA in Escherichia coli, a concentration of 32.41 g succinic acid per liter with a yield of 0.81 g per g glucose, can be obtained in a batch fermentation by using the low-cost mixture of Mg(OH)2 and NH3-H2O to replace MgCO3 as the alkaline neutralizer. The effect of the inhibitory compounds in lignocellulosic hydrolyzates on cell growth and succinic acid production can be relieved. In a 3-liter bioreactor, the overall productivity and yield of succinic acid in the whole anaerobic stage are 2.15 g per liter and h and 0.86 g per g total sugar, respectively); Escherichia coli [Wang 2014]

Specific activity (µmol/min/mg):
- Mg2+ transport measurements by patch clamp technique; Saccharomyces cerevisiae [Schindl 2007]

Enzyme: EC 7.2.2.14: P-type Mg2+ transporter.
Names used:
- MgtA/B transporters belong to the P-type ATPase superfamily; Salmonella enterica subsp. enterica serovar Typhimurium [Maguire 2006b]
- the enzyme belongs to the 2-TM-GxN family of Mg2+ transporters; Escherichia coli, Thermotoga maritima, Saccharomyces cerevisiae [Papp-Wallace 2007]
- the enzyme belongs to the CorA Mg2+ transporter superfamily; Thermotoga maritima [Maguire 2006a]
- the enzyme belongs to the CorA-Alr1-Mrs2 superfamily; Thermotoga maritima [Payandeh 2008]
- the enzyme belongs to the Mrs2 protein family; Saccharomyces cerevisiae [Weghuber 2006]
- the enzymes belong to the MGT gene family, i.e. MRS2; Arabidopsis thaliana [Chen 2009]
- ALR1; Saccharomyces cerevisiae [Papp-Wallace 2007]
- ALR2; Saccharomyces cerevisiae [Papp-Wallace 2007]
- CNNM2; Homo sapiens [Huang 2021]
- CNNM4; Homo sapiens [Hirata 2014, Huang 2021]
- CorA; Thermotoga maritima, Archaeoglobus fulgidus, Salmonella enterica subsp. enterica serovar Typhimurium, Escherichia coli, Methanocaldococcus jannaschii, Pseudomonas putida, Salmonella enterica [Payandeh 2006a, Maguire 2006a, Payandeh 2006b, Maguire 2006b, Payandeh 2008, Tripathi 2006, Papp-Wallace 2007, Moomaw 2010]
- CorA Mg2รพ transporter homologue; Thermotoga maritima [Payandeh 2006b]
- CorA/Mrs2p; Arabidopsis thaliana [Maguire 2006b]
- CorC Mg2+ transporter; Thermus parvatiensis [Huang 2021]
- ECF1; Escherichia coli [Datiles 2008]
- magnesium transporter; Salmonella enterica subsp. enterica serovar Typhimurium, Rattus norvegicus, Pseudomonas aeruginosa [Maguire 2006b, Lin 2018, Chakravarty 2017]
- magnesium transporter A; Escherichia coli [Subramani 2016]
- magnesium transporter subtype 1; Gallus gallus [Deason-Towne 2011]
- MagT1; Gallus gallus [Deason-Towne 2011]
- Mg2+ ATPase; Rattus norvegicus [Devika 2008]
- Mg2+ transporter; Salmonella enterica subsp. enterica serovar Typhimurium, Thermus thermophilus, Gallus gallus, Salmonella enterica [Maguire 2006b, Hattori 2007, Deason-Towne 2011, Cromie 2010, Choi 2017]
- Mg2+-ATPase; Rattus norvegicus, Escherichia coli, Mus musculus [Liapi 2008, Datiles 2008, Liapi 2009a, Liapi 2009b, Candeias 2009, Mujkosova 2008]
- Mg2+-dependent ATPase; Rattus norvegicus, Triatoma infestans, Panstrongylus megistus [Liapi 2009a, Mujkosova 2008, de Azeredo-Oliveira 2012, Anhe 2017]
- Mg2+-transporting P-type ATPase; Salmonella enterica [Choi 2017]
- MGT10; Arabidopsis thaliana [Chen 2009]
- MGT6; Arabidopsis thaliana [Mao 2014]
- MGT9; Arabidopsis thaliana [Chen 2009]
- MgtA; Salmonella enterica subsp. enterica serovar Typhimurium, Salmonella enterica, Escherichia coli [Maguire 2006b, Cromie 2010, Wang 2014, Subramani 2016, Franken 2022]
- MgtA Mg2+ transporter; Salmonella enterica [Choi 2012]
- MgtB; Salmonella enterica subsp. enterica serovar Typhimurium, Yersinia pseudotuberculosis, Yersinia pestis, Salmonella enterica, Escherichia coli [Maguire 2006b, Ford 2014, Choi 2017, Franken 2022]
- MgtC; Mycobacterium tuberculosis, Methanosarcina sp., Methanothermobacter sp., Salmonella enterica [Maguire 2006b, Retamal 2009]
- MgtE; Salmonella enterica subsp. enterica serovar Typhimurium, Aeromonas hydrophila, Cytobacillus firmus, Providencia stuartii, Thermus thermophilus, Bacillus subtilis, Pseudomonas aeruginosa [Maguire 2006b, Hattori 2007, Sahni 2012, Chakravarty 2017]
- mitochondrial Mg2+ channel protein; Saccharomyces cerevisiae [Weghuber 2006]
- More the enzyme is a member of the CorA-Mrs2-Alr1 superfamily of Mg21 transporters; Saccharomyces cerevisiae [Schindl 2007]
- MRS2-4; Arabidopsis thaliana [Mao 2014]
- Mrs2p; Saccharomyces cerevisiae, Homo sapiens [Schindl 2007, Weghuber 2006, Papp-Wallace 2007, Piskacek 2009, Sponder 2010]
- oligomycin-sensitive ATPase; Rattus norvegicus [Mujkosova 2008]
- oligomycin-sensitive Mg-ATPase; Mytilus galloprovincialis [Pagliarani 2008]
- P-type Mg2+-ATPase; Salmonella enterica subsp. enterica serovar Typhimurium, Escherichia coli [Franken 2022]
- SLC41A1; Rattus norvegicus [Lin 2018]
- TpCorC; Thermus parvatiensis [Huang 2021]

References:
[Snavely 1988] Snavely, M.D.; Florer, J.B.; Miller, C.G.; Maguire, M.E. Magnesium transport in Salmonella typhimurium: Expression of cloned genes for three distinct Mg2+ transport systems (1988), J. Bacteriol., 171, 4752-4760.
[Snavely 1989] Snavely, M.D.; Florer, J.B.; Miller, C.G.; Maguire, M.E. Magnesium transport in Salmonella typhimurium: 28Mg2+ transport by the CorA, MgtA, and MgtB systems (1989), J. Bacteriol., 171, 4761-4766.
[Snavely 1991a] Snavely, M.D.; Miller, C.G.; Maguire, M.E. The mgtB Mg2+ transport locus of Salmonella typhimurium encodes a P-type ATPase (1991), J. Biol. Chem., 266, 815-823.
[Snavely 1991b] Snavely, M.D.; Gravina, S.A.; Cheung, T.T.; Miller, C.G. Magnesium transport in Salmonella typhimurium (1991), J. Biol. Chem., 266, 824-829.
[Maguire 1992a] Maguire, M.E.; Snavely, M.D.; Leizman, J.B.; Gura, S.; Bagga, D.; Tao, T.; Smith, D.L. Mg2+ transporting P-type ATPases of Salmonella typhimurium (1992), Ann. N. Y. Acad. Sci., 671, 244-255.
[Maguire 1992b] Maguire, M.E. MgtA and MgtB: Prokaryotic P-type ATPases that mediate Mg2+ influx (1992), J. Bioenerg. Biomembr., 24, 319-328.
[Smith 1993a] Smith, D.L.; Tao, T.; Maguire, M.E. Membrane topology of a P-type ATPase. The MgtB magnesium transport protein of Salmonella typhimurium (1993), J. Biol. Chem., 268, 22469-22479.
[Smith 1993b] Smith, R.L.; Banks, J.L.; Snavely, M.D.; Maguire, M.E. Sequence and topology of the CorA magnesium transport systems of Salmonella typhimurium and Escherichia coli (1993), J. Biol. Chem., 268, 14071-14080.
[Tao 1995] Tao, T.; Snavely, M.D.; Farr, S.G.; Maguire, M.E. Magnesium transport in Salmonella typhimurium: mgtA encodes a P-type ATPase and is regulated by Mg2+ in a manner similar to that of the mgtB P-type ATPase (1995), J. Bacteriol., 177, 2654-2662.
[Smith 1995] Smith, R.L.; Maguire, M.E. Distribution of the CorA Mg2+ transport system in gram-negative bacteria (1995), J. Bacteriol., 177, 1638-1640.
[Smith 1998a] Smith, R.L.; Szegedy, M.A.; Kucharski, L.M.; Walker, C.; Wiet, R.M.; Redpath, A.; Kaczmarek, M.T.; Maguire, M.E. The CorA Mg2+ transport protein of Salmonella typhimurium. Mutagenesis of conserved residues in the third membrane domain identifies a Mg2+ pore (1998), J. Biol. Chem., 273, 28663-28669.
[Tao 1998] Tao, T.; Grulich, P.F.; Kucharski, L.M.; Smith, R.L.; Maguire, M.E. Magnesium transport in Salmonella typhimurium: biphasic magnesium and time dependence of the transcription of the mgtA and mgtCB loci (1998), Microbiology, 144, 655-664.
[Smith 1998b] Smith, R.L.; Kaczmarek, M.T.; Kucharski, L.M.; Maguire, M.E. Magnesium transport in Salmonella typhimurium: regulation of mgtA and mgtCB during invasion of epithelial and macrophage cells (1998), Microbiology, 144, 1835-1843.
[Moncrief 1998] Moncrief, M.B.C.; Maguire, M.E. Magnesium and the role of mgtC in growth of Salmonella typhimurium (1998), Infect. Immun., 66, 3802-3809.
[Smith 1998c] Smith, R.L.; Gottlieb, E.; Kucharski, L.M.; Maguire, M.E. Functional similarity between archaeal and bacterial CorA magnesium transporters (1998), J. Bacteriol., 180, 2788-2791.
[Smith 1998d] Smith, R.L.; Maguire, M.E. Microbial magnesium transport: unusual transporters searching for identity (1998), Mol. Microbiol., 28, 217-226.
[Kucharski 2000] Kucharski, L.M.; Lubbe, W.J.; Maguire, M.E. Cation hexaammines are selective and potent inhibitors of the CorA magnesium transport system (2000), J. Biol. Chem., 275, 16767-16773.
[Chamnongpol 2002] Chamnongpol, S.; Groisman, E.A. Mg2+ homeostasis and avoidance of metal toxicity (2002), Mol. Microbiol., 44, 561-571.
[Payandeh 2006a] Payandeh, J.; Pai, E.F. Crystallization and preliminary X-ray diffraction analysis of the magnesium transporter CorA (2006), Acta Crystallogr. Sect. F, 62, 148-152.
[Wang 2006] Wang, S.Z.; Chen, Y.; Sun, Z.H.; Zhou, Q.; Sui, S.F. Escherichia coli CorA periplasmic domain functions as a homotetramer to bind substrate (2006), J. Biol. Chem., 281, 26813-26820.
[Lunin 2006] Lunin, V.V.; Dobrovetsky, E.; Khutoreskaya, G.; Zhang, R.; Joachimiak, A.; Doyle, D.A.; Bochkarev, A.; Maguire, M.E.; Edwards, A.M.; Koth, C.M. Crystal structure of the CorA Mg2+ transporter (2006), Nature, 440, 833-837.
[Chen 2003] Chen, Y.; Song, J.; Sui, S.F.; Wang, D.N. DnaK and DnaJ facilitated the folding process and reduced inclusion body formation of magnesium transporter CorA overexpressed in Escherichia coli (2003), Protein Expr. Purif., 32, 221-231.
[Eshaghi 2006] Eshaghi, S.; Niegowski, D.; Kohl, A.; Martinez Molina, D.; Lesley, S.A.; Nordlund, P. Crystal structure of a divalent metal ion transporter CorA at 2.9 Angstrom resolution (2006), Science, 313, 354-357.
[Schindl 2007] Schindl, R.; Weghuber, J.; Romanin, C.; Schweyen, R.J. Mrs2p forms a high conductance Mg2+ selective channel in mitochondria (2007), Biophys. J., 93, 3872-3883.
[Maguire 2006a] Maguire, M.E. The structure of CorA: a Mg(2+)-selective channel (2006), Curr. Opin. Struct. Biol., 16, 432-438.
[Payandeh 2006b] Payandeh, J.; Pai, E.F. A structural basis for Mg2+ homeostasis and the CorA translocation cycle (2006), EMBO J., 25, 3762-3773.
[Weghuber 2006] Weghuber, J.;Dieterich, F.; Froschauer, E.M.; Svidova, S.; Schweyen, R.J. Mutational analysis of functional domains in Mrs2p, the mitochondrial Mg2+ channel protein of Saccharomyces cerevisiae (2006), FEBS J., 273, 1198-1209.
[Maguire 2006b] Maguire, M.E. Magnesium transporters: properties, regulation and structure (2006), Front. Biosci., 11, 3149-3163.
[Payandeh 2008] Payandeh, J.; Li, C.; Ramjeesingh, M.; Poduch, E.; Bear, C.E.; Pai, E.F. Probing structure-function relationships and gating mechanisms in the CorA Mg2+ transport system (2008), J. Biol. Chem., 283, 11721-11733.
[Tripathi 2006] Tripathi, V.N.; Srivastava, S. Ni2+-uptake in Pseudomonas putida strain S4: a possible role of Mg2+-uptake pump (2006), J. Biosci., 31, 61-67.
[Papp-Wallace 2007] Papp-Wallace, K.M.; Maguire, M.E. Bacterial homologs of eukaryotic membrane proteins: the 2-TM-GxN family of Mg2+ transporters (Review) (2007), Mol. Membr. Biol., 24, 351-356.
[Hattori 2007] Hattori, M.; Tanaka, Y.; Fukai, S.; Ishitani, R.; Nureki, O. Crystal structure of the MgtE Mg2+ transporter (2007), Nature, 448, 1072-1075.
[Liapi 2008] Liapi, C.; Zarros, A.; Galanopoulou, P.; Theocharis, S.; Skandali, N.; Al-Humadi, H.; Anifantaki, F.; Gkrouzman, E.; Mellios, Z.; Tsakiris, S. Effects of short-term exposure to manganese on the adult rat brain antioxidant status and the activities of acetylcholinesterase, (Na,K)-ATPase and Mg-ATPase: modulation by L-cysteine (2008), Basic Clin. Pharmacol. Toxicol., 103, 171-175.
[Datiles 2008] Datiles, M.J.; Johnson, E.A.; McCarty, R.E. Inhibition of the ATPase activity of the catalytic portion of ATP synthases by cationic amphiphiles (2008), Biochim. Biophys. Acta, 1777, 362-368.
[Liapi 2009a] Liapi, C.; Zarros, A.; Theocharis, S.; Al-Humadi, H.; Anifantaki, F.; Gkrouzman, E.; Mellios, Z.; Skandali, N.; Tsakiris, S. The neuroprotective role of L-cysteine towards the effects of short-term exposure to lanthanum on the adult rat brain antioxidant status and the activities of acetylcholinesterase, (Na+,K+)- and Mg2+-ATPase (2009), Biometals, 22, 329-335.
[Chen 2009] Chen, J.; Li, L.G.; Liu, Z.H.; Yuan, Y.J.; Guo, L.L.; Mao, D.D.; Tian, L.F.; Chen, L.B.; Luan, S.; Li, D.P. Magnesium transporter AtMGT9 is essential for pollen development in Arabidopsis (2009), Cell Res., 19, 887-898.
[Liapi 2009b] Liapi, C.; Kyriakaki, A.; Zarros, A.; Al-Humadi, H.; Stolakis, V.; Gkrouzman, E.; Anifantaki, F.; Skandali, N.; Margaritis, M.; Tsakiris, S. Effects of adult-onset choline deprivation on the activities of acetylcholinesterase, (Na+,K+)- and Mg2+-ATPase in crucial rat brain regions (2009), Food Chem. Toxicol., 47, 82-85.
[Piskacek 2009] Piskacek, M.; Zotova, L.; Zsurka, G.; Schweyen, R.J. Conditional knock-down of hMRS2 results in loss of mitochondrial Mg2+ uptake and cell death (2009), J. Cell. Mol. Med., 13, 693-700.
[Candeias 2009] Candeias, M.F.; Abreu, P.; Pereira, A.; Cruz-Morais, J. Effects of strictosamide on mouse brain and kidney Na+, K+-ATPase and Mg2+-ATPase activities (2009), J. Ethnopharmacol., 121, 117-122.
[Devika 2008] Devika, P.T.; Mainzen Prince, P.S. (-)-Epigallocatechin gallate (EGCG) prevents isoprenaline-induced cardiac marker enzymes and membrane-bound ATPases (2008), J. Pharm. Pharmacol., 60, 125-133.
[Mujkosova 2008] Mujkosova, J.; Ferko, M.; Humenik, P.; Waczulikova, I.; Ziegelhoffer, A. Seasonal variations in properties of healthy and diabetic rat heart mitochondria: Mg2+-ATPase activity, content of conjugated dienes and membrane fluidity (2008), Physiol. Res., 57 Suppl 2, S75-S82.
[Retamal 2009] Retamal, P.; Castillo-Ruiz, M.; Mora, G.C. Characterization of MgtC, a virulence factor of Salmonella enterica Serovar Typhi (2009), PLoS ONE, 4, e5551.
[Pagliarani 2008] Pagliarani, A.; Bandiera, P.; Ventrella, V.; Trombetti, F.; Pirini, M.; Nesci, S.; Borgatti, A.R. Tributyltin (TBT) inhibition of oligomycin-sensitive Mg-ATPase activity in mussel mitochondria (2008), Toxicol. in Vitro, 22, 827-836.
[Choi 2012] Choi, E.; Lee, K.Y.; Shin, D. The MgtR regulatory peptide negatively controls expression of the MgtA Mg2+ transporter in Salmonella enterica serovar Typhimurium (2012), Biochem. Biophys. Res. Commun., 417, 318-323.
[Moomaw 2010] Moomaw, A.S.; Maguire, M.E. Cation selectivity by the CorA Mg2+ channel requires a fully hydrated cation (2010), Biochemistry, 49, 5998-6008.
[Sponder 2010] Sponder, G.; Svidova, S.; Schindl, R.; Wieser, S.; Schweyen, R.J.; Romanin, C.; Froschauer, E.M.; Weghuber, J. Lpe10p modulates the activity of the Mrs2p-based yeast mitochondrial Mg2+ channel (2010), FEBS J., 277, 3514-3525.
[Deason-Towne 2011] Deason-Towne, F.; Perraud, A.L.; Schmitz, C. The Mg2+ transporter MagT1 partially rescues cell growth and Mg2+ uptake in cells lacking the channel-kinase TRPM7 (2011), FEBS Lett., 585, 2275-2278.
[Cromie 2010] Cromie, M.; Groisman, E. Promoter and riboswitch control of the Mg2+ transporter MgtA from Salmonella enterica (2010), J. Bacteriol., 192, 604-607.
[de Azeredo-Oliveira 2012] de Azeredo-Oliveira, M.T.; da Silva, T.L.; Mello, M.L. Mg2+-dependent ATPase activity in Malpighian tubules of Triatoma infestans Klug (2012), Micron, 43, 298-304.
[Hirata 2014] Hirata, Y.; Funato, Y.; Miki, H. Basolateral sorting of the Mg2+ transporter CNNM4 requires interaction with AP-1A and AP-1B (2014), Biochem. Biophys. Res. Commun., 455, 184-189.
[Wang 2014] Wang, J.; Zhang, B.; Zhang, J.; Wang, H.; Zhao, M.; Wang, N.; Dong, L.; Zhou, X.; Wang, D. Enhanced succinic acid production and magnesium utilization by overexpression of magnesium transporter mgtA in Escherichia coli mutant (2014), Biores. Technol., 170, 125-131.
[Ford 2014] Ford, D.C.; Joshua, G.W.; Wren, B.W.; Oyston, P.C. The importance of the magnesium transporter MgtB for virulence of Yersinia pseudotuberculosis and Yersinia pestis (2014), Microbiology, 160, 2710-2717.
[Mao 2014] Mao, D.; Chen, J.; Tian, L.; Liu, Z.; Yang, L.; Tang, R.; Li, J.; Lu, C.; Yang, Y.; Shi, J.; Chen, L.; Li, D.; Luan, S. Arabidopsis transporter MGT6 mediates magnesium uptake and is required for growth under magnesium limitation (2014), Plant Cell, 26, 2234-2248.
[Sahni 2012] Sahni, J.; Song, Y.; Scharenberg, A.M. The B. subtilis MgtE magnesium transporter can functionally compensate TRPM7-deficiency in vertebrate B-cells (2012), PLoS ONE, 7, e44452.
[Lin 2018] Lin, L.; Yan, M.; Wu, B.; Lin, R.; Zheng, Z. Expression of magnesium transporter SLC41A1 in the striatum of 6-hydroxydopamine-induced parkinsonian rats (2018), Brain Res. Bull., 142, 338-343 .
[Subramani 2016] Subramani, S.; Perdreau-Dahl, H.; Morth, J.P. The magnesium transporter A is activated by cardiolipin and is highly sensitive to free magnesium in vitro (2016), eLife, 5, e11407 .
[Anhe 2017] Anhe, A.; Azeredo-Oliveira, M. Mg2+-dependent ATPase activity in triatomine salivary glands (Heteroptera, Triatominae) (2017), Iheringia Ser. Zool., 107, e2017031.
[Chakravarty 2017] Chakravarty, S.; Melton, C.N.; Bailin, A.; Yahr, T.L.; Anderson, G.G. Pseudomonas aeruginosa magnesium transporter MgtE inhibits type III secretion system gene expression by stimulating rsmYZ transcription (2017), J. Bacteriol., 199, e00268 .
[Choi 2017] Choi, E.; Choi, S.; Nam, D.; Park, S.; Han, Y.; Lee, J.S.; Lee, E.J. Elongation factor P restricts Salmonellas growth by controlling translation of a Mg2+ transporter gene during infection (2017), Sci. Rep., 7, 42098 .
[Franken 2022] Franken, G.; Huynen, M.; Martixadnez-Cruz, L.; Bindels, R.; de Baaij, J. Structural and functional comparison of magnesium transporters throughout evolution (2022), Cell. Mol. Life Sci., 79, 418.
[Huang 2021] Huang, Y.; Jin, F.; Funato, Y.; Xu, Z.; Zhu, W.; Wang, J.; Sun, M.; Zhao, Y.; Yu, Y.; Miki, H.; Hattori, M. Structural basis for the Mg2+ recognition and regulation of the CorC Mg2+ transporter (2021), Sci. Adv., 7, eabe6140.